Gmfg (MGI:MGI:1927135)
Organism: Mus musculus
Type: Gene Ontology causal activity model

Annotated activities:
- Gmfg has Arp2/3 complex binding [sequence orthology: PMID 23727094]
- Gmfg acts causally upstream of or within negative regulation of Arp2/3 complex-mediated actin nucleation [direct assay: PMID 23727094]
- Gmfg acts causally upstream of or within actin filament debranching [direct assay: PMID 23727094]